treprostinil
Mus musculus, Comparative Toxicogenomics Database, MeSH C427248

Effects on cell and tissue processes:
- [Oxygen deficiency co-treated with 2-(3,4-dimethoxybenzyl)-7-(1-(1-hydroxyethyl)-4-phenylbutyl)-5-methylimidazo(5,1-f)(1,2,4)triazin-4 (3H)-one co-treated with treprostinil] results in increased cAMP biosynthetic process, in Plasma (PMID 24899690)
